smg5 (ZFIN:ZDB-GENE-050913-144)
Organism: Danio rerio
Type: Gene Ontology causal activity model

Annotated activities:
- smg5 acts causally upstream of or within chordate embryonic development [mutant phenotype: PMID 19414594]